3-(4'-Methylthio)butylmalate (cpd17409) in ModelSEED biochemistry

formula C9H14O5S, charge -2; SMILES CSCCCCC(C(=O)[O-])C(O)C(=O)[O-]; InChIKey ZIZLDVKLMYVMNX-UHFFFAOYSA-L

Synonyms: 3-(4'-Methylthio)butylmalic acid; 3-(4'-methylthio)butylmalic acid; 3-[(4'-methylsulfanyl)butyl]malate; 3-[(4'-methylthio)butyl]malate; 3-[(4'-methylthio)butyl]malic acid

KEGG C17219; MetaCyc CPDQT-37

Formed in:
- 2-(4'-Methylthio)butylmalate <=> 3-(4'-Methylthio)butylmalate (rxn14059, EC 5.4.4.-)
- H2O + 2-[(2'-methylsulfanyl)butyl]maleate <=> 3-(4'-Methylthio)butylmalate (rxn40883)
Consumed in:
- 3-(4'-Methylthio)butylmalate => CO2 + H+ + 2-Oxo-7-methylthioheptanoic acid (rxn13977, EC 1.1.1.-)
- NAD + 3-(4'-Methylthio)butylmalate <=> NADH + H+ + 3-carboxy-7-(methylsulfanyl)-2-oxoheptanoate (rxn45159)
- NAD + 3-(4'-Methylthio)butylmalate <=> NADH + CO2 + 2-Oxo-7-methylthioheptanoic acid (rxn45298)